Pathway figure: ADAR2-mediated RNA editing in metabolic disorders
Paper: The Role of RNA Editing in Cancer Development and Metabolic Disorders. Che-Pei Kung, et al. Front Endocrinol (Lausanne). 2018;9:762. PMC6305585, F6
Candidate Homo sapiens genes, from OCR of the figure and alias matching: PRPS1, FLNA, CLOCK, CRY2
Candidate Mus musculus genes, from OCR of the figure and alias matching: Prps1, Flna, Clock, Cry2

Caption: ADAR2-mediated RNA editing in metabolic disorders. The color of the first arrow in each pathway indicates the mechanism (refer to Figure ) by which ADAR2 regulates its direct targets, depicted in pink icons or shapes. Dashed lines indicate suggested/unproven functions/relationships. Additional activators and inhibitors of specific pathway steps are depicted in red and yellow rounded rectangles, respectively. CVD, cardiovascular disease. The figure was created with BioRender.
